ESCRT-II complex subunit VPS22
KEGG ortholog K12188
Symbol: SNF8, EAP30

## Pathways
  Endocytosis (map04144)

## Diseases
  Early infantile epileptic encephalopathy (H00606)
  Syndromic neurodevelopmental disorder (H02459)

## Functional classification
  KEGG Orthology (KO) > Brite Hierarchies > Protein families: genetic information processing > Membrane trafficking
  KEGG Orthology (KO) > Brite Hierarchies > Protein families: signaling and cellular processes > Exosome
  Membrane trafficking > Endosome - Lysosome transport > Endosomal sorting complexes required for transport (ESCRT) > ESCRT-II complex
  Exosome > Exosomal proteins > Exosomal proteins of other body fluids (saliva and urine)

## Genes in model organisms
  Homo sapiens (human): SNF8
  Mus musculus (house mouse): Snf8
  Drosophila melanogaster (fruit fly): lsn
  Caenorhabditis elegans (nematode): vps-22
  Saccharomyces cerevisiae (budding yeast): SNF8
  Arabidopsis thaliana (thale cress): VPS22
  Rattus norvegicus (rat): Snf8
  Danio rerio (zebrafish): snf8
  Schizosaccharomyces pombe (fission yeast): dot2
  Oryza sativa japonica (Japanese rice): 107276137, 9269587

## References
  Raiborg C et al. Differential functions of Hrs and ESCRT proteins in endocytic membrane trafficking. Exp Cell Res 314:801-13 (2008) doi:10.1016/j.yexcr.2007.10.014
